Candidate Homo sapiens genes, from OCR of the figure and alias matching: MAPK9, MAPK3, MAPK11, MAPK12, MAPK8, FGF2, MAPK14, MMP13, MAPK10, RELA, REL, BMP7, MAPK13, RELB, NFKB2, MAPK1, NFKB1

Caption: Schematic of the regulation of catabolic and anti-anabolic actions of FGF2 in intervertebral disc cells. Fibroblast growth factor 2 (FGF2) activates the mitogen-activated protein kinase (MAPK) and NF-κB pathways, which upregulate both MMP-13 and noggin gene expression. The upregulation of the noggin gene inhibits the anabolic transforming growth factor beta/bone morphogenetic protein signaling pathway, leading to decreased proteoglycan (PG) production.
Paper: Action of fibroblast growth factor-2 on the intervertebral disc. Xin Li, et al. Arthritis Res Ther. 2008;10(2):R48-R48. PMC2453768, Figure 8
Pathway figure: The regulation of catabolic and anti-anabolic actions of FGF2 in intervertebral disc cells
